OptFlux repository model iCyj826: One carbon pool by folate
Organism: an organism that the file does not name
8 reactions and 7 genes.
The model file names no subsystems; reactions are grouped by the subsystem or pathway that their identifiers have in BiGG, VMH, KEGG or MetaCyc, so a group may be only a fragment of its pathway.

- NADP + 5-10-Methylenetetrahydrofolate <-> NADPH + 5-10-Methenyltetrahydrofolate in the cytosol. 5,10-methylenetetrahydrofolate:NADP+ oxidoreductase (EC 1.5.1.5), encoded by Cyan7822_1730.
- H2O + 5-10-Methenyltetrahydrofolate <-> H+ + 10-Formyltetrahydrofolate in the cytosol. 5,10-Methenyltetrahydrofolate 5-hydrolase(decyclizing) (EC 3.5.4.9), encoded by Cyan7822_1730.
- L-Methionyl-tRNA + 10-Formyltetrahydrofolate -> H+ + Tetrahydrofolate + N-Formylmethionyl-tRNA in the cytosol. 10-Formyltetrahydrofolate:L-methionyl-tRNA N-formyltransferase (EC 2.1.2.9), encoded by Cyan7822_2786.
- NADP + Tetrahydrofolate <-> H+ + NADPH + Dihydrofolate in the cytosol. 5,6,7,8-Tetrahydrofolate:NADP+ oxidoreductase (EC 1.5.1.3), encoded by Cyan7822_3891.
- H2O + 5-10-Methenyltetrahydrofolate -> H+ + 5-Formyltetrahydrofolate in the cytosol. S-Aminomethyldihydrolipoylprotein:(6S)-tetrahydrofolate (EC 2.1.2.10), encoded by Cyan7822_3243 or Cyan7822_2665.
- ATP + 5-Formyltetrahydrofolate -> ADP + Phosphate + 5-10-Methenyltetrahydrofolate in the cytosol. 5-Formyltetrahydrofolate cyclo-ligase (ADP-forming) (EC 6.3.3.2), encoded by Cyan7822_2337.
- 2 H+ + NADPH + 5-10-Methylenetetrahydrofolate -> NADP + 5-Methyltetrahydrofolate in the cytosol. 5-methyltetrahydrofolate:NADP+ oxidoreductase (EC 1.7.99.5), encoded by Cyan7822_3577.
- NADH + 2 H+ + 5-10-Methylenetetrahydrofolate -> NAD + 5-Methyltetrahydrofolate in the cytosol. 5-methyltetrahydrofolate:NAD+ oxidoreductase (EC 1.5.1.20), encoded by Cyan7822_3577.